Pathway figure: Predicted interactions between miRNA and mRNA targets within addiction relevant signaling pathways
Paper: Distinct miRNA expression in dorsal striatal subregions is associated with risk for addiction in rats. R K Quinn, et al. Transl Psychiatry. 2015 Feb;5(2):e503. PMC4445746, F3
Text mining of the figure suggests these Homo sapiens genes: RAPGEF3, MIR431, MIR495, PRKCE, MIR708

Caption: Predicted interactions between miRNA and mRNA targets within addiction relevant signaling pathways. IPA was used to identify miRNA involved in regulation of genes within synaptic plasticity-associated signaling pathways. Putative interactions are shown between miRNA and mRNA targets within the synaptic LTD (a) and synaptic LTP (b) pathways. IPA, ingenuity pathway analysis; LTD, long-term depression; LTP, long-term potentiation; mRNA, messenger RNA; miRNA, microRNA.
